Relations of Homo sapiens IGLV2-18 in Comparative Toxicogenomics Database, through Pathway Commons

IGLV2-18 is affected by pesticide [PMID 27406225].